(Gal)4 (GlcNAc)6 (Man)3
KEGG glycan G04031

Properties:
Mass: 2372.2
Composition: (Gal)4 (GlcNAc)6 (Man)3

Cross-references:
CCSD
GlyTouCan: G05188BU
JCGGDB: JCGG-STR010651
